A KEGG ortholog group

## Reactions catalysed
Phenylacetyl-CoA + H2O + 2 Quinone <=> Phenylglyoxylyl-CoA + 2 Hydroquinone (R07222)
Phenylglyoxylyl-CoA + H2O <=> alpha-Oxo-benzeneacetic acid + CoA (R07294)

## Pathways
Phenylalanine metabolism (map00360)
Metabolic pathways (map01100)

This ortholog is phenylacetyl-CoA:acceptor oxidoreductase accessory protein.
KEGG ortholog K18360
Symbol: padA
